Possible Homo sapiens genes, matched automatically to the figure's text: SPHK1, S1PR2, S1PR1

Caption: Schematic of coupling and S1P signaling in mesenchymal cells. Osteoclast SPHK generates S1P, which activates receptors S1PR1 and S1PR2 on mesenchymal cells. S1PR1 activated the JAK/STAT pathway, and S1PR2 activates the FAK/PI3K/AKT pathway to stimulate MSC migration.
Paper: Sphingosine 1-Phosphate (S1P) Receptors 1 and 2 Coordinately Induce Mesenchymal Cell Migration through S1P Activation of Complementary Kinase Pathways. Patrick Quint, et al. J Biol Chem. 2013 Feb 22;288(8):5398-5406. PMC3581421, FIGURE 8
Pathway figure: Coupling and S1P signaling in mesenchymal cells
